Lactosylceramides
Rattus norvegicus, Comparative Toxicogenomics Database, MeSH D007790

Effects on cell and tissue processes:
- [Tobacco Smoke Pollution affects lipid homeostasis] which results in decreased abundance of Lactosylceramides, in Liver (PMID 29545142)
